Rdh14 (MGI:MGI:1920402)
Organism: Mus musculus
Type: Gene Ontology causal activity model

Annotated activities:
- Rdh14 has alcohol dehydrogenase (NADP+) activity [direct assay: PMID 25533474]
- Rdh14 acts causally upstream of or within retinol metabolic process [direct assay: PMID 25533474]
Other statements:
- Rdh14 (located in mitochondrion) [high throughput direct assay: PMID 18614015]